Organism: Homo sapiens
Source: CORUM
Cell line: Sf9 cells
Purification: coimmunoprecipitation
Reference: PMID 25733868

Subunits (3):
- GNAS (GNAS complex locus): Guanine nucleotide-binding protein G(s) subunit alpha isoforms short
- GNB2 (G protein subunit beta 2): Guanine nucleotide-binding protein G(I)/G(S)/G(T) subunit beta-2
- GNG5 (G protein subunit gamma 5): Guanine nucleotide-binding protein G(I)/G(S)/G(O) subunit gamma-5

Complex: Heterotrimeric G protein complex (GNAS-L, GNB2, GNG5)
GNAS is alternatively spliced, the variant in this complex is GNAS-L.
Synonyms: GNAS-L-GNB2-GNG5 complex; G protein alpha-beta-gamma trimer; G-protein alpha(s)-L-beta2-gamma5 complex
Functions: heterotrimeric G-protein complex; signal transduction; regulation of G protein-coupled receptor signaling pathway
